ACO2
Organism: Homo sapiens
Identifier: Q99798
Protein name: Aconitate hydratase, mitochondrial

Regulation collected from pathway and interaction resources:
- FGR (Tyrosine-protein kinase Fgr) acts on ACO2 [SIGNOR, iPTMnet; PMID 17997986]
- E2F4 (Transcription factor E2F4) regulates transcription of ACO2 [HTRIdb; PMID 17531812]
- FOXP3 (Forkhead box protein P3) regulates transcription of ACO2 [HTRIdb; PMID 20554955]
- MYC (Myc proto-oncogene protein) induces transcription of ACO2 [DoRothEA-A, HTRI, HTRIdb, RegNetwork, TRED, DoRothEA confidence A; PMID 12695333]
- Phosphorylation at Tyr71 by FGR [SIGNOR; PMID 17997986]
- Phosphorylation at Tyr544 by FGR [SIGNOR; PMID 17997986]
- Phosphorylation at Tyr665 by FGR [SIGNOR; PMID 17997986]

Intercellular roles and location: intracellular